Ltbp3 (MGI:MGI:1101355)
GO-CAM causal activity model. Organism: Mus musculus.

Annotated activities:
- Ltbp3 acts causally upstream of or within bone remodeling [PMID 11790802]
- Ltbp3 acts causally upstream of or within negative regulation of chondrocyte differentiation (occurs in cranium) [PMID 11790802]
- Ltbp3 acts causally upstream of or within lung saccule development (results in development of lung alveolus) [PMID 16049328]
- Ltbp3 acts causally upstream of or within skeletal system development [PMID 12379497]
- Ltbp3 acts causally upstream of or within transforming growth factor beta receptor signaling pathway [PMID 12379497]
- Ltbp3 acts causally upstream of or within negative regulation of bone mineralization [PMID 11790802]
- Ltbp3 acts causally upstream of or within bone morphogenesis [PMID 11790802]
- Ltbp3 acts causally upstream of or within positive regulation of bone resorption [PMID 15878314]
Other statements:
- Ltbp3 (located in extracellular matrix) [PMID 7730318]
- Ltbp3 (located in extracellular region) [PMID 7730318]